Organism: Homo sapiens
Source: UniProt family, family

Members (5):
1. CRTAP, P3H1, P3H2, P3H3, P3H4

Category: Leprecan